Reaction: 3-oxotetradecanoyl-CoA (MNXM1103776) [side 1] = 3-oxotetradecanoyl-CoA (MNXM1103776) [side 2]
Mass and charge balanced. Transport between compartments.

The same reaction in each source database:
- ModelSEED: 3-Oxotetradecanoyl-CoA [inside] = 3-Oxotetradecanoyl-CoA [outside]

Names: TR_met247_c_m; TR_met247_c_x

Source identifiers: ModelSEED rxn33655, ModelSEED rxn33658
MetaNetX MNXR180354
